Reaction: Pyruvate + NADP+ + Coenzyme A <-> H+ + NADPH + CO2 + Acetyl-CoA (SABIO-RK)
Pathways: Glycolysis/Gluconeogenesis; Pyruvate metabolism
KEGG Reaction: R00210